Type: protein
Organism: Homo sapiens

Curated causal relations that act on it:
- (R)-5-Fluoro-8-hydroxy-2-(dipropylamino)tetralin (chemical) up-regulates the activity of [this protein] by chemical activation.
  Evidence (PMID 9760039; Cricetulus griseus): A range of serotonergic agonists and partial agonists were tested for their capacity to stimulate 5-HT1A receptor mediated GTPg binding in CHO-h5-HT1A membranes. The methoxynaphtylpiperazine ligand, S 14671,was the most potent agonist tested, with virtually full agonist activity, relative to 5-HT Table 1; Fig. 2C consistent with its exceptionally potent and efficacious actions in in vivo functional paradigms. Its analogue, S 14506 was also a highly potent and efficacious ligand (Emax90%) in agreement with previous in vivo studies ( Schreiber et al., 1994 ). (+)UH 301 exhibited partial agonist activity at 5-HT1A receptors
- (S,S)-asenapine (chemical) up-regulates the activity of [this protein] by chemical activation.
  Evidence (PMID 9760039; Cricetulus griseus): A range of serotonergic agonists and partial agonists were tested for their capacity to stimulate 5-HT1A receptor mediated GTPg binding in CHO-h5-HT1A membranes. The methoxynaphtylpiperazine ligand, S 14671,was the most potent agonist tested, with virtually full agonist activity, relative to 5-HT Table 1; Fig. 2C consistent with its exceptionally potent and efficacious actions in in vivo functional paradigms. Its analogue, S 14506 was also a highly potent and efficacious ligand (Emax90%) in agreement with previous in vivo studies ( Schreiber et al., 1994 ). (+)UH 301 exhibited partial agonist activity at 5-HT1A receptors
  Evidence (PMID 8935801; Rattus norvegicus): Risperidone and its active metabolite 9-OH-risperidone were compared to reference antipsychotic drugs (haloperidol, pipamperone, fluspirilene, clozapine, zotepine) and compounds under development (olanzapine, seroquel, sertindole, ORG-5222, ziprasidone) for in vitro binding to neurotransmitter receptors in brain tissue and on membranes of recombinant cells expressing cloned human receptors and for in vivo occupancy of neurotransmitter receptors in rat and guinea-pig brain following acute treatment (2 h., s.c.). The binding affinities of the compounds for various neurotransmitter receptors were measured using membrane preparations of animal brain regions and of recombinant cells expressing cloned, mostly human receptors. Receptors, tissues and cells are indicated in Table I; results are shown in Table 4A-B.
- 1,1-dioxo-2-[4-[4-(2-pyrimidinyl)-1-piperazinyl]butyl]-1,2-benzothiazol-3-one (chemical) up-regulates the activity of [this protein] by chemical activation.
  Evidence (PMID 9550290; Cricetulus griseus, CHO cell): Together, these data show that (i) [3H]-S 15535 is a highly selective 5-HT1A receptor ligand which labels both G-protein-coupled and uncoupled 5-HT1A receptors, (ii) antagonists, such as WAY 100,635, which yield monophasic isotherms in competition with both [3H]-agonists and [3H]-antagonists, are not sensitive to the G-protein coupling state of the receptor, but (iii) spiperone and methiothepin behaved as inverse agonists, their competition isotherms with [3H]-S 15535 being modulated in an opposite manner to those of agonists.
  Evidence (PMID 9760039; Cricetulus griseus, CHO cell): A range of serotonergic agonists and partial agonists were tested for their capacity to stimulate 5-HT1A receptor mediated GTPg binding in CHO-h5-HT1A membranes. The methoxynaphtylpiperazine ligand, S 14671,was the most potent agonist tested, with virtually full agonist activity, relative to 5-HT Table 1; Fig. 2C consistent with its exceptionally potent and efficacious actions in in vivo functional paradigms. Its analogue, S 14506 was also a highly potent and efficacious ligand (Emax90%) in agreement with previous in vivo studies ( Schreiber et al., 1994 ). (+)UH 301 exhibited partial agonist activity at 5-HT1A receptors
- 1-(4-fluorophenyl)-4-[4-(5-fluoro-2-pyrimidinyl)-1-piperazinyl]-1-butanol (chemical) up-regulates the activity of [this protein] by chemical activation.
  Evidence (PMID 9760039; Cricetulus griseus, CHO cell): Several compounds proposed as 'atypical' antipsychoticagents were found to exhibit agonist activity at 5-HT1A EC values were greater than the respective Kvalues50i .21.8"5.8-fold difference,ns10 and a high degree of correlation was observed. All the compounds displayed high or marked bind-ing affinity at CHO-h5-HT1A receptors except for olanzapine, which exhibited a micromolar Kvalue at h5-HTi1A receptors (table3).
- 2-(4-(4,4-Bis(4-fluorophenyl)butyl)-1-piperazinyl)-3-pyridinecarboxylic acid methyl ester (chemical) up-regulates the activity of [this protein] by chemical activation.
  Evidence (PMID 9760039; Cricetulus griseus, CHO cell): Several compounds proposed as 'atypical' antipsychoticagents were found to exhibit agonist activity at 5-HT1A EC values were greater than the respective Kvalues50i .21.8"5.8-fold difference,ns10 and a high degree of correlation was observed. All the compounds displayed high or marked bind-ing affinity at CHO-h5-HT1A receptors except for olanzapine, which exhibited a micromolar Kvalue at h5-HTi1A receptors (table3).
- 4-[2-[4-[3-(trifluoromethyl)phenyl]-1-piperazinyl]ethyl]aniline (chemical) up-regulates the activity of [this protein] by chemical activation.
  Evidence (PMID 9760039; Cricetulus griseus, CHO cell): A range of serotonergic agonists and partial agonists were tested for their capacity to stimulate 5-HT1A receptor mediated GTPg binding in CHO-h5-HT1A membranes. The methoxynaphtylpiperazine ligand, S 14671,was the most potent agonist tested, with virtually full agonist activity, relative to 5-HT Table 1; Fig. 2C consistent with its exceptionally potent and efficacious actions in in vivo functional paradigms. Its analogue, S 14506 was also a highly potent and efficacious ligand (Emax90%) in agreement with previous in vivo studies ( Schreiber et al., 1994 ). (+)UH 301 exhibited partial agonist activity at 5-HT1A receptors
- 4-fluoro-N-{2-[4-(7-methoxynaphthalen-1-yl)piperazin-1-yl]ethyl}benzamide (chemical) up-regulates the activity of [this protein] by chemical activation.
  Evidence (PMID 9760039; Cricetulus griseus, CHO cell): A range of serotonergic agonists and partial agonists were tested for their capacity to stimulate 5-HT1A receptor mediated GTPg binding in CHO-h5-HT1A membranes. The methoxynaphtylpiperazine ligand, S 14671,was the most potent agonist tested, with virtually full agonist activity, relative to 5-HT Table 1; Fig. 2C consistent with its exceptionally potent and efficacious actions in in vivo functional paradigms. Its analogue, S 14506 was also a highly potent and efficacious ligand (Emax90%) in agreement with previous in vivo studies ( Schreiber et al., 1994 ). (+)UH 301 exhibited partial agonist activity at 5-HT1A receptors
  Evidence (PMID 9550290; Cricetulus griseus, CHO cell): Together, these data show that (i) [3H]-S 15535 is a highly selective 5-HT1A receptor ligand which labels both G-protein-coupled and uncoupled 5-HT1A receptors, (ii) antagonists, such as WAY 100,635, which yield monophasic isotherms in competition with both [3H]-agonists and [3H]-antagonists, are not sensitive to the G-protein coupling state of the receptor, but (iii) spiperone and methiothepin behaved as inverse agonists, their competition isotherms with [3H]-S 15535 being modulated in an opposite manner to those of agonists.
- 5-carboxamidotryptamine (chemical) up-regulates the activity of [this protein] by chemical activation.
  Evidence (PMID 9550290; Cricetulus griseus, CHO cell): Together, these data show that (i) [3H]-S 15535 is a highly selective 5-HT1A receptor ligand which labels both G-protein-coupled and uncoupled 5-HT1A receptors, (ii) antagonists, such as WAY 100,635, which yield monophasic isotherms in competition with both [3H]-agonists and [3H]-antagonists, are not sensitive to the G-protein coupling state of the receptor, but (iii) spiperone and methiothepin behaved as inverse agonists, their competition isotherms with [3H]-S 15535 being modulated in an opposite manner to those of agonists.
  Evidence (PMID 9760039; Cricetulus griseus, CHO cell): A range of serotonergic agonists and partial agonists were tested for their capacity to stimulate 5-HT1A receptor mediated GTPg binding in CHO-h5-HT1A membranes. The methoxynaphtylpiperazine ligand, S 14671,was the most potent agonist tested, with virtually full agonist activity, relative to 5-HT Table 1; Fig. 2C consistent with its exceptionally potent and efficacious actions in in vivo functional paradigms. Its analogue, S 14506 was also a highly potent and efficacious ligand (Emax90%) in agreement with previous in vivo studies ( Schreiber et al., 1994 ). (+)UH 301 exhibited partial agonist activity at 5-HT1A receptors
- 5-methoxy-3-(1,2,3,6-tetrahydropyridin-4-yl)-1H-indole (chemical) up-regulates the activity of [this protein] by chemical activation.
  Evidence (PMID 9760039; Cricetulus griseus, CHO cell): A range of serotonergic agonists and partial agonists were tested for their capacity to stimulate 5-HT1A receptor mediated GTPg binding in CHO-h5-HT1A membranes. The methoxynaphtylpiperazine ligand, S 14671,was the most potent agonist tested, with virtually full agonist activity, relative to 5-HT Table 1; Fig. 2C consistent with its exceptionally potent and efficacious actions in in vivo functional paradigms. Its analogue, S 14506 was also a highly potent and efficacious ligand (Emax90%) in agreement with previous in vivo studies ( Schreiber et al., 1994 ). (+)UH 301 exhibited partial agonist activity at 5-HT1A receptors
- 8-(2,3-dihydro-1,4-benzodioxin-3-ylmethyl)-1-phenyl-1,3,8-triazaspiro[4.5]decan-4-one (chemical) up-regulates the activity of [this protein] by chemical activation.
  Evidence (PMID 9760039; Cricetulus griseus, CHO cell): A range of serotonergic agonists and partial agonists were tested for their capacity to stimulate 5-HT1A receptor mediated GTPg binding in CHO-h5-HT1A membranes. The methoxynaphtylpiperazine ligand, S 14671,was the most potent agonist tested, with virtually full agonist activity, relative to 5-HT Table 1; Fig. 2C consistent with its exceptionally potent and efficacious actions in in vivo functional paradigms. Its analogue, S 14506 was also a highly potent and efficacious ligand (Emax90%) in agreement with previous in vivo studies ( Schreiber et al., 1994 ). (+)UH 301 exhibited partial agonist activity at 5-HT1A receptors
- 8-OH-DPAT (chemical) up-regulates the activity of [this protein] by chemical activation.
  Evidence (PMID 9550290; Cricetulus griseus): Together, these data show that (i) [3H]-S 15535 is a highly selective 5-HT1A receptor ligand which labels both G-protein-coupled and uncoupled 5-HT1A receptors, (ii) antagonists, such as WAY 100,635, which yield monophasic isotherms in competition with both [3H]-agonists and [3H]-antagonists, are not sensitive to the G-protein coupling state of the receptor, but (iii) spiperone and methiothepin behaved as inverse agonists, their competition isotherms with [3H]-S 15535 being modulated in an opposite manner to those of agonists.
  Evidence (PMID 9760039; Cricetulus griseus, CHO cell): A range of serotonergic agonists and partial agonists were tested for their capacity to stimulate 5-HT1A receptor mediated GTPg binding in CHO-h5-HT1A membranes. The methoxynaphtylpiperazine ligand, S 14671,was the most potent agonist tested, with virtually full agonist activity, relative to 5-HT Table 1; Fig. 2C consistent with its exceptionally potent and efficacious actions in in vivo functional paradigms. Its analogue, S 14506 was also a highly potent and efficacious ligand (Emax90%) in agreement with previous in vivo studies ( Schreiber et al., 1994 ). (+)UH 301 exhibited partial agonist activity at 5-HT1A receptors
- Flesinoxan (chemical) up-regulates the activity of [this protein] by chemical activation.
  Evidence (PMID 9760039; Cricetulus griseus, CHO cell): Several compounds proposed as 'atypical' antipsychoticagents were found to exhibit agonist activity at 5-HT1A EC values were greater than the respective Kvalues50i .21.8"5.8-fold difference,ns10 and a high degree of correlation was observed. All the compounds displayed high or marked bind-ing affinity at CHO-h5-HT1A receptors except for olanzapine, which exhibited a micromolar Kvalue at h5-HTi1A receptors (table3).
- N-(2-(4-(7-Methoxy-1-naphthalenyl)-1-piperazinyl)ethyl)-2-thiophenecarboxamide (chemical) up-regulates the activity of [this protein] by chemical activation.
  Evidence (PMID 9760039; Cricetulus griseus, CHO cell): A range of serotonergic agonists and partial agonists were tested for their capacity to stimulate 5-HT1A receptor mediated GTPg binding in CHO-h5-HT1A membranes. The methoxynaphtylpiperazine ligand, S 14671,was the most potent agonist tested, with virtually full agonist activity, relative to 5-HT Table 1; Fig. 2C consistent with its exceptionally potent and efficacious actions in in vivo functional paradigms. Its analogue, S 14506 was also a highly potent and efficacious ligand (Emax90%) in agreement with previous in vivo studies ( Schreiber et al., 1994 ). (+)UH 301 exhibited partial agonist activity at 5-HT1A receptors
- Tandospirone citrate (chemical) up-regulates the activity of [this protein] by chemical activation.
  Evidence (PMID 9760039; Cricetulus griseus, CHO cell): A range of serotonergic agonists and partial agonists were tested for their capacity to stimulate 5-HT1A receptor mediated GTPg binding in CHO-h5-HT1A membranes. The methoxynaphtylpiperazine ligand, S 14671,was the most potent agonist tested, with virtually full agonist activity, relative to 5-HT Table 1; Fig. 2C consistent with its exceptionally potent and efficacious actions in in vivo functional paradigms. Its analogue, S 14506 was also a highly potent and efficacious ligand (Emax90%) in agreement with previous in vivo studies ( Schreiber et al., 1994 ). (+)UH 301 exhibited partial agonist activity at 5-HT1A receptors
- Zalospirone (chemical) up-regulates the activity of [this protein] by chemical activation.
  Evidence (PMID 9760039; Cricetulus griseus): A range of serotonergic agonists and partial agonists were tested for their capacity to stimulate 5-HT1A receptor mediated GTPg binding in CHO-h5-HT1A membranes. The methoxynaphtylpiperazine ligand, S 14671,was the most potent agonist tested, with virtually full agonist activity, relative to 5-HT Table 1; Fig. 2C consistent with its exceptionally potent and efficacious actions in in vivo functional paradigms. Its analogue, S 14506 was also a highly potent and efficacious ligand (Emax90%) in agreement with previous in vivo studies ( Schreiber et al., 1994 ). (+)UH 301 exhibited partial agonist activity at 5-HT1A receptors
- buspirone (chemical) up-regulates the activity of [this protein] by chemical activation.
  Evidence (PMID 9550290; Cricetulus griseus, CHO cell): Together, these data show that (i) [3H]-S 15535 is a highly selective 5-HT1A receptor ligand which labels both G-protein-coupled and uncoupled 5-HT1A receptors, (ii) antagonists, such as WAY 100,635, which yield monophasic isotherms in competition with both [3H]-agonists and [3H]-antagonists, are not sensitive to the G-protein coupling state of the receptor, but (iii) spiperone and methiothepin behaved as inverse agonists, their competition isotherms with [3H]-S 15535 being modulated in an opposite manner to those of agonists.
  Evidence (PMID 9760039; Cricetulus griseus, CHO cell): A range of serotonergic agonists and partial agonists were tested for their capacity to stimulate 5-HT1A receptor mediated GTPg binding in CHO-h5-HT1A membranes. The methoxynaphtylpiperazine ligand, S 14671,was the most potent agonist tested, with virtually full agonist activity, relative to 5-HT Table 1; Fig. 2C consistent with its exceptionally potent and efficacious actions in in vivo functional paradigms. Its analogue, S 14506 was also a highly potent and efficacious ligand (Emax90%) in agreement with previous in vivo studies ( Schreiber et al., 1994 ). (+)UH 301 exhibited partial agonist activity at 5-HT1A receptors
- clozapine (chemical) up-regulates the activity of [this protein] by chemical activation.
  Evidence (PMID 8935801; Rattus norvegicus, hippocampus): Risperidone and its active metabolite 9-OH-risperidone were compared to reference antipsychotic drugs (haloperidol, pipamperone, fluspirilene, clozapine, zotepine) and compounds under development (olanzapine, seroquel, sertindole, ORG-5222, ziprasidone) for in vitro binding to neurotransmitter receptors in brain tissue and on membranes of recombinant cells expressing cloned human receptors and for in vivo occupancy of neurotransmitter receptors in rat and guinea-pig brain following acute treatment (2 h., s.c.). The binding affinities of the compounds for various neurotransmitter receptors were measured using membrane preparations of animal brain regions and of recombinant cells expressing cloned, mostly human receptors. Receptors, tissues and cells are indicated in Table I; results are shown in Table 4A-B.
  Evidence (PMID 9760039; Cricetulus griseus, CHO cell): Several compounds proposed as 'atypical' antipsychoticagents were found to exhibit agonist activity at 5-HT1A EC values were greater than the respective Kvalues50i .21.8"5.8-fold difference,ns10 and a high degree of correlation was observed. All the compounds displayed high or marked bind-ing affinity at CHO-h5-HT1A receptors except for olanzapine, which exhibited a micromolar Kvalue at h5-HTi1A receptors (table3).
- frovatriptan (chemical) up-regulates the activity of [this protein] by chemical activation.
  Evidence (PMID 9986723; in vitro): As far as the selectivity against the 5-HT1A receptor, compound 10 shows similar selectivity as VML-251 (4) but has slightly lower selectivity as compared to sumatriptan (1), naratriptan (2), and rizatriptan (3). Although none of the 5-HT1D receptor agonists in the current study demonstrate as good selectivity versus the 5-HT1B receptor, the N-methyl-5-tert-butyltryptamine (10) remains the most selective (4-fold).
- lisuride (chemical) up-regulates the activity of [this protein] by chemical activation.
  Evidence (PMID 9205951; Cricetulus griseus, CHO cell): The actions of several serotonergic ligands in use or under development for the treatment of migraine headaches were examined at recombinant human 5-HT1A receptors stably expressed in Chinese Hamster Ovary cells. Of the prophylactic antimigraine drugs tested, methysergide and lisuride behaved as efficacious agonists (Emax > or = 90% relative to 5-HT) whereas pitozifen and (-)propranolol acted as a partial agonist (60%) and an antagonist, respectively.
  Evidence (PMID 9550290; Cricetulus griseus, CHO cell): Together, these data show that (i) [3H]-S 15535 is a highly selective 5-HT1A receptor ligand which labels both G-protein-coupled and uncoupled 5-HT1A receptors, (ii) antagonists, such as WAY 100,635, which yield monophasic isotherms in competition with both [3H]-agonists and [3H]-antagonists, are not sensitive to the G-protein coupling state of the receptor, but (iii) spiperone and methiothepin behaved as inverse agonists, their competition isotherms with [3H]-S 15535 being modulated in an opposite manner to those of agonists.
- lurasidone (chemical) up-regulates the activity of [this protein] by chemical activation.
  Evidence (PMID 20404009; Cricetulus longicaudatus): In vitro functional assays demonstrated that lurasidone acts as an antagonist at D2 and 5-HT7 receptors and as a partial agonist at the 5-HT1A receptor subtype.
- methysergide (chemical) up-regulates the activity of [this protein] by chemical activation.
  Evidence (PMID 9205951; Cricetulus griseus, CHO cell): The actions of several serotonergic ligands in use or under development for the treatment of migraine headaches were examined at recombinant human 5-HT1A receptors stably expressed in Chinese Hamster Ovary cells. Of the prophylactic antimigraine drugs tested, methysergide and lisuride behaved as efficacious agonists (Emax > or = 90% relative to 5-HT) whereas pitozifen and (-)propranolol acted as a partial agonist (60%) and an antagonist, respectively.
- nafadotride (chemical) up-regulates the activity of [this protein] by chemical activation.
  Evidence (PMID 9760039; Cricetulus griseus, CHO cell): Several compounds proposed as 'atypical' antipsychoticagents were found to exhibit agonist activity at 5-HT1A EC values were greater than the respective Kvalues50i .21.8"5.8-fold difference,ns10 and a high degree of correlation was observed. All the compounds displayed high or marked bind-ing affinity at CHO-h5-HT1A receptors except for olanzapine, which exhibited a micromolar Kvalue at h5-HTi1A receptors (table3).
- olanzapine (chemical) up-regulates the activity of [this protein] by chemical activation.
  Evidence (PMID 9760039; Cricetulus griseus, CHO cell): Several compounds proposed as 'atypical' antipsychoticagents were found to exhibit agonist activity at 5-HT1A EC values were greater than the respective Kvalues50i .21.8"5.8-fold difference,ns10 and a high degree of correlation was observed. All the compounds displayed high or marked bind-ing affinity at CHO-h5-HT1A receptors except for olanzapine, which exhibited a micromolar Kvalue at h5-HTi1A receptors (table3).
  Evidence (PMID 8935801; Rattus norvegicus, hippocampus): Risperidone and its active metabolite 9-OH-risperidone were compared to reference antipsychotic drugs (haloperidol, pipamperone, fluspirilene, clozapine, zotepine) and compounds under development (olanzapine, seroquel, sertindole, ORG-5222, ziprasidone) for in vitro binding to neurotransmitter receptors in brain tissue and on membranes of recombinant cells expressing cloned human receptors and for in vivo occupancy of neurotransmitter receptors in rat and guinea-pig brain following acute treatment (2 h., s.c.). The binding affinities of the compounds for various neurotransmitter receptors were measured using membrane preparations of animal brain regions and of recombinant cells expressing cloned, mostly human receptors. Receptors, tissues and cells are indicated in Table I; results are shown in Table 4A-B.
- pizotifen (chemical) up-regulates the activity of [this protein] by chemical activation.
  Evidence (PMID 9205951; Cricetulus griseus, CHO cell): The actions of several serotonergic ligands in use or under development for the treatment of migraine headaches were examined at recombinant human 5-HT1A receptors stably expressed in Chinese Hamster Ovary cells. Of the prophylactic antimigraine drugs tested, methysergide and lisuride behaved as efficacious agonists (Emax > or = 90% relative to 5-HT) whereas pitozifen and (-)propranolol acted as a partial agonist (60%) and an antagonist, respectively.
- quetiapine (chemical) up-regulates the activity of [this protein] by chemical activation.
  Evidence (PMID 8935801; Rattus norvegicus): Risperidone and its active metabolite 9-OH-risperidone were compared to reference antipsychotic drugs (haloperidol, pipamperone, fluspirilene, clozapine, zotepine) and compounds under development (olanzapine, seroquel, sertindole, ORG-5222, ziprasidone) for in vitro binding to neurotransmitter receptors in brain tissue and on membranes of recombinant cells expressing cloned human receptors and for in vivo occupancy of neurotransmitter receptors in rat and guinea-pig brain following acute treatment (2 h., s.c.). The binding affinities of the compounds for various neurotransmitter receptors were measured using membrane preparations of animal brain regions and of recombinant cells expressing cloned, mostly human receptors. Receptors, tissues and cells are indicated in Table I; results are shown in Table 4A-B.
  Evidence (PMID 9760039; Cricetulus griseus): Several compounds proposed as 'atypical' antipsychoticagents were found to exhibit agonist activity at 5-HT1A EC values were greater than the respective Kvalues50i .21.8"5.8-fold difference,ns10 and a high degree of correlation was observed. All the compounds displayed high or marked bind-ing affinity at CHO-h5-HT1A receptors except for olanzapine, which exhibited a micromolar Kvalue at h5-HTi1A receptors (table3).
- serotonin (small molecule) up-regulates the activity of [this protein] by chemical activation.
  Evidence (PMID 9550290; Cricetulus griseus): Together, these data show that (i) [3H]-S 15535 is a highly selective 5-HT1A receptor ligand which labels both G-protein-coupled and uncoupled 5-HT1A receptors, (ii) antagonists, such as WAY 100,635, which yield monophasic isotherms in competition with both [3H]-agonists and [3H]-antagonists, are not sensitive to the G-protein coupling state of the receptor, but (iii) spiperone and methiothepin behaved as inverse agonists, their competition isotherms with [3H]-S 15535 being modulated in an opposite manner to those of agonists.
  Evidence (PMID 9760039; Cricetulus griseus): A range of serotonergic agonists and partial agonists were tested for their capacity to stimulate 5-HT1A receptor mediated GTPg binding in CHO-h5-HT1A membranes. The methoxynaphtylpiperazine ligand, S 14671,was the most potent agonist tested, with virtually full agonist activity, relative to 5-HT Table 1; Fig. 2C consistent with its exceptionally potent and efficacious actions in in vivo functional paradigms. Its analogue, S 14506 was also a highly potent and efficacious ligand (Emax90%) in agreement with previous in vivo studies ( Schreiber et al., 1994 ). (+)UH 301 exhibited partial agonist activity at 5-HT1A receptors
  Evidence (PMID 25601315; Homo sapiens, neuron): Serotonin or 5-hydroxytryptamine (5-HT) remains one of the most widely studied chemical messengers. Serotonin produces a myriad of physiological effects in humans, mediated through 14 distinct receptor subtypes, of which 13 are G protein coupled receptors (GPCRs), and one ligand-gated cation channel
- serotonin(1+) (small molecule) up-regulates the activity of [this protein] by chemical activation.
  Evidence (PMID 31160049; Homo sapiens, HEK-293A cell; Ligand-GPCR dataset): Here we systematically quantified ligand-induced interactions between 148 GPCRs and all 11 unique G alpha subunit C-termini. For each receptor, we probed chimeric G alpha subunit activation via a transforming growth factor-alpha (TGF alpha) shedding response in HEK293 cells lacking endogenous Gq/11- and G12/13- signaling.   We defined positive coupling if any member of the subfamily scored LogRAi ≥ -1 and negative coupling if all of the members scored LogRAi < -1 (Figure 3A-B). ROC analysis gives AUC = 0.78 (Figure S4A) when considering high-confidence known coupling data and suggested a threshold of LogRAi ≥ -1.0 for defining true couplings.   The score associated to this interaction has a LogRAi ≥ -1.0.
- ziprasidone (chemical) up-regulates the activity of [this protein] by chemical activation.
  Evidence (PMID 8935801; Rattus norvegicus): Risperidone and its active metabolite 9-OH-risperidone were compared to reference antipsychotic drugs (haloperidol, pipamperone, fluspirilene, clozapine, zotepine) and compounds under development (olanzapine, seroquel, sertindole, ORG-5222, ziprasidone) for in vitro binding to neurotransmitter receptors in brain tissue and on membranes of recombinant cells expressing cloned human receptors and for in vivo occupancy of neurotransmitter receptors in rat and guinea-pig brain following acute treatment (2 h., s.c.). The binding affinities of the compounds for various neurotransmitter receptors were measured using membrane preparations of animal brain regions and of recombinant cells expressing cloned, mostly human receptors. Receptors, tissues and cells are indicated in Table I; results are shown in Table 4A-B.
  Evidence (PMID 9760039; Cricetulus griseus): Several compounds proposed as 'atypical' antipsychoticagents were found to exhibit agonist activity at 5-HT1A EC values were greater than the respective Kvalues50i .21.8"5.8-fold difference,ns10 and a high degree of correlation was observed. All the compounds displayed high or marked bind-ing affinity at CHO-h5-HT1A receptors except for olanzapine, which exhibited a micromolar Kvalue at h5-HTi1A receptors (table3).
- YIF1B (Protein YIF1B) up-regulates the activity of [this protein] by relocalization.
  Evidence (PMID 18685031; Rattus norvegicus, neuron; nucleus): Together, our results provide strong evidence that Yif1B is a member of the ER/Golgi trafficking machinery, which plays a key role in specific targeting of 5-HT(1A)R to the neuronal dendrites. This finding opens up new pathways for the study of 5-HT(1A)R regulation by partner proteins and for the development of novel antidepressant drugs. We confirmed 5-HT(1A)R-Yif1B interaction by glutathione S-transferase pull-down experiments using rat brain extracts and transfected cell lines.
- 3,5-dichloro-N-[[(2S)-1-ethyl-2-pyrrolidinyl]methyl]-2-hydroxy-6-methoxybenzamide (chemical) down-regulates the activity of [this protein] by chemical inhibition.
  Evidence (PMID 9760039; Cricetulus griseus, CHO cell): Marked differences were observed between the actions of 'antagonists' (Table 2; Fig. 2D ). methiothepin and butaclamol, as well asspiperone, exhibited negative efficacy by concentration-dependently inhibiting S GTPgS binding below basal levels, indicating that they act as inverse agonists in this system.WAY 100,135, yUH 301 and the 5-HTreceptor1A and b-adrenergic receptor antagonist ,ytertatolol, acted as 'neutral' antagonists, exhibiting antagonist activity without any detectable agonist or inverse agonist effects.
- 5-Fluoro-8-hydroxy-2-(dipropylamino)tetralin (chemical) down-regulates the activity of [this protein] by chemical inhibition.
  Evidence (PMID 9760039; Cricetulus griseus, CHO cell): Marked differences were observed between the actions of 'antagonists' (Table 2; Fig. 2D ). methiothepin and butaclamol, as well asspiperone, exhibited negative efficacy by concentration-dependently inhibiting S GTPgS binding below basal levels, indicating that they act as inverse agonists in this system.WAY 100,135, yUH 301 and the 5-HTreceptor1A and b-adrenergic receptor antagonist ,ytertatolol, acted as 'neutral' antagonists, exhibiting antagonist activity without any detectable agonist or inverse agonist effects.
- 8-[2-[4-(2-methoxyphenyl)-1-piperazinyl]ethyl]-8-azaspiro[4.5]decane-7,9-dione (chemical) down-regulates [this protein] by chemical inhibition.
  Evidence (Other; Homo sapiens; Selleck)
- 8-[4,4-bis(4-fluorophenyl)butyl]-1-phenyl-1,3,8-triazaspiro[4.5]decan-4-one (chemical) down-regulates the activity of [this protein] by chemical inhibition.
  Evidence (PMID 8935801; Rattus norvegicus, hippocampus): Risperidone and its active metabolite 9-OH-risperidone were compared to reference antipsychotic drugs (haloperidol, pipamperone, fluspirilene, clozapine, zotepine) and compounds under development (olanzapine, seroquel, sertindole, ORG-5222, ziprasidone) for in vitro binding to neurotransmitter receptors in brain tissue and on membranes of recombinant cells expressing cloned human receptors and for in vivo occupancy of neurotransmitter receptors in rat and guinea-pig brain following acute treatment (2 h., s.c.). The binding affinities of the compounds for various neurotransmitter receptors were measured using membrane preparations of animal brain regions and of recombinant cells expressing cloned, mostly human receptors. Receptors, tissues and cells are indicated in Table I; results are shown in Table 4A-B.
- LSM-20934 (chemical) down-regulates the activity of [this protein] by chemical inhibition.
  Evidence (PMID 9760039; Cricetulus griseus, CHO cell): Marked differences were observed between the actions of 'antagonists' (Table 2; Fig. 2D ). methiothepin and butaclamol, as well asspiperone, exhibited negative efficacy by concentration-dependently inhibiting S GTPgS binding below basal levels, indicating that they act as inverse agonists in this system.WAY 100,135, yUH 301 and the 5-HTreceptor1A and b-adrenergic receptor antagonist ,ytertatolol, acted as 'neutral' antagonists, exhibiting antagonist activity without any detectable agonist or inverse agonist effects.
- N-[2-[4-(2-methoxyphenyl)-1-piperazinyl]ethyl]-N-(2-pyridinyl)cyclohexanecarboxamide (chemical) down-regulates [this protein] by chemical inhibition.
  Evidence (Other; Homo sapiens; Selleck)
- N-[2-[4-(2-methoxyphenyl)-1-piperazinyl]ethyl]-N-(2-pyridinyl)cyclohexanecarboxamide (chemical) down-regulates the activity of [this protein] by chemical inhibition.
  Evidence (PMID 9550290; Cricetulus griseus, CHO cell): Together, these data show that (i) [3H]-S 15535 is a highly selective 5-HT1A receptor ligand which labels both G-protein-coupled and uncoupled 5-HT1A receptors, (ii) antagonists, such as WAY 100,635, which yield monophasic isotherms in competition with both [3H]-agonists and [3H]-antagonists, are not sensitive to the G-protein coupling state of the receptor, but (iii) spiperone and methiothepin behaved as inverse agonists, their competition isotherms with [3H]-S 15535 being modulated in an opposite manner to those of agonists.
  Evidence (PMID 9760039; Cricetulus griseus, CHO cell): Marked differences were observed between the actions of 'antagonists' (Table 2; Fig. 2D ). methiothepin and butaclamol, as well asspiperone, exhibited negative efficacy by concentration-dependently inhibiting S GTPgS binding below basal levels, indicating that they act as inverse agonists in this system.WAY 100,135, yUH 301 and the 5-HTreceptor1A and b-adrenergic receptor antagonist ,ytertatolol, acted as 'neutral' antagonists, exhibiting antagonist activity without any detectable agonist or inverse agonist effects.
- N-tert-butyl-3-[4-(2-methoxyphenyl)-1-piperazinyl]-2-phenylpropanamide (chemical) down-regulates the activity of [this protein] by chemical inhibition.
  Evidence (PMID 9550290; Cricetulus griseus, CHO cell): Together, these data show that (i) [3H]-S 15535 is a highly selective 5-HT1A receptor ligand which labels both G-protein-coupled and uncoupled 5-HT1A receptors, (ii) antagonists, such as WAY 100,635, which yield monophasic isotherms in competition with both [3H]-agonists and [3H]-antagonists, are not sensitive to the G-protein coupling state of the receptor, but (iii) spiperone and methiothepin behaved as inverse agonists, their competition isotherms with [3H]-S 15535 being modulated in an opposite manner to those of agonists.
- NAN 190 (chemical) down-regulates the activity of [this protein] by chemical inhibition.
  Evidence (PMID 9760039; Cricetulus griseus, CHO cell): Marked differences were observed between the actions of 'antagonists' (Table 2; Fig. 2D ). methiothepin and butaclamol, as well asspiperone, exhibited negative efficacy by concentration-dependently inhibiting S GTPgS binding below basal levels, indicating that they act as inverse agonists in this system.WAY 100,135, yUH 301 and the 5-HTreceptor1A and b-adrenergic receptor antagonist ,ytertatolol, acted as 'neutral' antagonists, exhibiting antagonist activity without any detectable agonist or inverse agonist effects.
- Tiospirone (chemical) down-regulates the activity of [this protein] by chemical inhibition.
  Evidence (PMID 9760039; Cricetulus griseus): Marked differences were observed between the actions of 'antagonists' (Table 2; Fig. 2D ). methiothepin and butaclamol, as well asspiperone, exhibited negative efficacy by concentration-dependently inhibiting S GTPgS binding below basal levels, indicating that they act as inverse agonists in this system.WAY 100,135, yUH 301 and the 5-HTreceptor1A and b-adrenergic receptor antagonist ,ytertatolol, acted as 'neutral' antagonists, exhibiting antagonist activity without any detectable agonist or inverse agonist effects.
- chlorpromazine (chemical) down-regulates the activity of [this protein] by chemical inhibition.
  Evidence (PMID 9760039; Cricetulus griseus, CHO cell): Marked differences were observed between the actions of 'antagonists' (Table 2; Fig. 2D ). methiothepin and butaclamol, as well asspiperone, exhibited negative efficacy by concentration-dependently inhibiting S GTPgS binding below basal levels, indicating that they act as inverse agonists in this system.WAY 100,135, yUH 301 and the 5-HTreceptor1A and b-adrenergic receptor antagonist ,ytertatolol, acted as 'neutral' antagonists, exhibiting antagonist activity without any detectable agonist or inverse agonist effects.
- haloperidol (chemical) down-regulates the activity of [this protein] by chemical inhibition.
  Evidence (PMID 8935801; Rattus norvegicus, hippocampus): Risperidone and its active metabolite 9-OH-risperidone were compared to reference antipsychotic drugs (haloperidol, pipamperone, fluspirilene, clozapine, zotepine) and compounds under development (olanzapine, seroquel, sertindole, ORG-5222, ziprasidone) for in vitro binding to neurotransmitter receptors in brain tissue and on membranes of recombinant cells expressing cloned human receptors and for in vivo occupancy of neurotransmitter receptors in rat and guinea-pig brain following acute treatment (2 h., s.c.). The binding affinities of the compounds for various neurotransmitter receptors were measured using membrane preparations of animal brain regions and of recombinant cells expressing cloned, mostly human receptors. Receptors, tissues and cells are indicated in Table I; results are shown in Table 4A-B.
  Evidence (PMID 9760039; Cricetulus griseus, CHO cell): Marked differences were observed between the actions of 'antagonists' (Table 2; Fig. 2D ). methiothepin and butaclamol, as well asspiperone, exhibited negative efficacy by concentration-dependently inhibiting S GTPgS binding below basal levels, indicating that they act as inverse agonists in this system.WAY 100,135, yUH 301 and the 5-HTreceptor1A and b-adrenergic receptor antagonist ,ytertatolol, acted as 'neutral' antagonists, exhibiting antagonist activity without any detectable agonist or inverse agonist effects.
- methiothepin (chemical) down-regulates the activity of [this protein] by chemical inhibition.
  Evidence (PMID 9550290; Cricetulus griseus, CHO cell): Together, these data show that (i) [3H]-S 15535 is a highly selective 5-HT1A receptor ligand which labels both G-protein-coupled and uncoupled 5-HT1A receptors, (ii) antagonists, such as WAY 100,635, which yield monophasic isotherms in competition with both [3H]-agonists and [3H]-antagonists, are not sensitive to the G-protein coupling state of the receptor, but (iii) spiperone and methiothepin behaved as inverse agonists, their competition isotherms with [3H]-S 15535 being modulated in an opposite manner to those of agonists.
  Evidence (PMID 9760039; Cricetulus griseus, CHO cell): Marked differences were observed between the actions of 'antagonists' (Table 2; Fig. 2D ). methiothepin and butaclamol, as well asspiperone, exhibited negative efficacy by concentration-dependently inhibiting S GTPgS binding below basal levels, indicating that they act as inverse agonists in this system.WAY 100,135, yUH 301 and the 5-HTreceptor1A and b-adrenergic receptor antagonist ,ytertatolol, acted as 'neutral' antagonists, exhibiting antagonist activity without any detectable agonist or inverse agonist effects.
- paliperidone (chemical) down-regulates the activity of [this protein] by chemical inhibition.
  Evidence (PMID 8935801; Rattus norvegicus, hippocampus): Risperidone and its active metabolite 9-OH-risperidone were compared to reference antipsychotic drugs (haloperidol, pipamperone, fluspirilene, clozapine, zotepine) and compounds under development (olanzapine, seroquel, sertindole, ORG-5222, ziprasidone) for in vitro binding to neurotransmitter receptors in brain tissue and on membranes of recombinant cells expressing cloned human receptors and for in vivo occupancy of neurotransmitter receptors in rat and guinea-pig brain following acute treatment (2 h., s.c.). The binding affinities of the compounds for various neurotransmitter receptors were measured using membrane preparations of animal brain regions and of recombinant cells expressing cloned, mostly human receptors. Receptors, tissues and cells are indicated in Table I; results are shown in Table 4A-B.
- pimozide (chemical) down-regulates the activity of [this protein] by chemical inhibition.
  Evidence (PMID 9760039; Cricetulus griseus, CHO cell): Marked differences were observed between the actions of 'antagonists' (Table 2; Fig. 2D ). methiothepin and butaclamol, as well asspiperone, exhibited negative efficacy by concentration-dependently inhibiting S GTPgS binding below basal levels, indicating that they act as inverse agonists in this system.WAY 100,135, yUH 301 and the 5-HTreceptor1A and b-adrenergic receptor antagonist ,ytertatolol, acted as 'neutral' antagonists, exhibiting antagonist activity without any detectable agonist or inverse agonist effects.
- pindolol (chemical) down-regulates the activity of [this protein] by chemical inhibition.
  Evidence (PMID 9550290; Cricetulus griseus, CHO cell): Together, these data show that (i) [3H]-S 15535 is a highly selective 5-HT1A receptor ligand which labels both G-protein-coupled and uncoupled 5-HT1A receptors, (ii) antagonists, such as WAY 100,635, which yield monophasic isotherms in competition with both [3H]-agonists and [3H]-antagonists, are not sensitive to the G-protein coupling state of the receptor, but (iii) spiperone and methiothepin behaved as inverse agonists, their competition isotherms with [3H]-S 15535 being modulated in an opposite manner to those of agonists.
- pipamperone (chemical) down-regulates the activity of [this protein] by chemical inhibition.
  Evidence (PMID 8935801; Rattus norvegicus, hippocampus): Risperidone and its active metabolite 9-OH-risperidone were compared to reference antipsychotic drugs (haloperidol, pipamperone, fluspirilene, clozapine, zotepine) and compounds under development (olanzapine, seroquel, sertindole, ORG-5222, ziprasidone) for in vitro binding to neurotransmitter receptors in brain tissue and on membranes of recombinant cells expressing cloned human receptors and for in vivo occupancy of neurotransmitter receptors in rat and guinea-pig brain following acute treatment (2 h., s.c.). The binding affinities of the compounds for various neurotransmitter receptors were measured using membrane preparations of animal brain regions and of recombinant cells expressing cloned, mostly human receptors. Receptors, tissues and cells are indicated in Table I; results are shown in Table 4A-B.
- propranolol (chemical) down-regulates the activity of [this protein] by chemical inhibition.
  Evidence (PMID 9205951; Cricetulus griseus, CHO cell): The actions of several serotonergic ligands in use or under development for the treatment of migraine headaches were examined at recombinant human 5-HT1A receptors stably expressed in Chinese Hamster Ovary cells. Of the prophylactic antimigraine drugs tested, methysergide and lisuride behaved as efficacious agonists (Emax > or = 90% relative to 5-HT) whereas pitozifen and (-)propranolol acted as a partial agonist (60%) and an antagonist, respectively.
- risperidone (chemical) down-regulates the activity of [this protein] by chemical inhibition.
  Evidence (PMID 8935801; Rattus norvegicus): Risperidone and its active metabolite 9-OH-risperidone were compared to reference antipsychotic drugs (haloperidol, pipamperone, fluspirilene, clozapine, zotepine) and compounds under development (olanzapine, seroquel, sertindole, ORG-5222, ziprasidone) for in vitro binding to neurotransmitter receptors in brain tissue and on membranes of recombinant cells expressing cloned human receptors and for in vivo occupancy of neurotransmitter receptors in rat and guinea-pig brain following acute treatment (2 h., s.c.). The binding affinities of the compounds for various neurotransmitter receptors were measured using membrane preparations of animal brain regions and of recombinant cells expressing cloned, mostly human receptors. Receptors, tissues and cells are indicated in Table I; results are shown in Table 4A-B.
  Evidence (PMID 9760039; Cricetulus griseus, CHO cell): Marked differences were observed between the actions of 'antagonists' (Table 2; Fig. 2D ). methiothepin and butaclamol, as well asspiperone, exhibited negative efficacy by concentration-dependently inhibiting S GTPgS binding below basal levels, indicating that they act as inverse agonists in this system.WAY 100,135, yUH 301 and the 5-HTreceptor1A and b-adrenergic receptor antagonist ,ytertatolol, acted as 'neutral' antagonists, exhibiting antagonist activity without any detectable agonist or inverse agonist effects.
- sertindole (chemical) down-regulates the activity of [this protein] by chemical inhibition.
  Evidence (PMID 8935801; Rattus norvegicus): Risperidone and its active metabolite 9-OH-risperidone were compared to reference antipsychotic drugs (haloperidol, pipamperone, fluspirilene, clozapine, zotepine) and compounds under development (olanzapine, seroquel, sertindole, ORG-5222, ziprasidone) for in vitro binding to neurotransmitter receptors in brain tissue and on membranes of recombinant cells expressing cloned human receptors and for in vivo occupancy of neurotransmitter receptors in rat and guinea-pig brain following acute treatment (2 h., s.c.). The binding affinities of the compounds for various neurotransmitter receptors were measured using membrane preparations of animal brain regions and of recombinant cells expressing cloned, mostly human receptors. Receptors, tissues and cells are indicated in Table I; results are shown in Table 4A-B.
  Evidence (PMID 9760039; Cricetulus griseus): Marked differences were observed between the actions of 'antagonists' (Table 2; Fig. 2D ). methiothepin and butaclamol, as well asspiperone, exhibited negative efficacy by concentration-dependently inhibiting S GTPgS binding below basal levels, indicating that they act as inverse agonists in this system.WAY 100,135, yUH 301 and the 5-HTreceptor1A and b-adrenergic receptor antagonist ,ytertatolol, acted as 'neutral' antagonists, exhibiting antagonist activity without any detectable agonist or inverse agonist effects.
- spiperone (chemical) down-regulates the activity of [this protein] by chemical inhibition.
  Evidence (PMID 9760039; Cricetulus griseus, CHO cell): Marked differences were observed between the actions of 'antagonists' (Table 2; Fig. 2D ). methiothepin and butaclamol, as well asspiperone, exhibited negative efficacy by concentration-dependently inhibiting S GTPgS binding below basal levels, indicating that they act as inverse agonists in this system.WAY 100,135, yUH 301 and the 5-HTreceptor1A and b-adrenergic receptor antagonist ,ytertatolol, acted as 'neutral' antagonists, exhibiting antagonist activity without any detectable agonist or inverse agonist effects.
  Evidence (PMID 9550290; Cricetulus griseus): Together, these data show that (i) [3H]-S 15535 is a highly selective 5-HT1A receptor ligand which labels both G-protein-coupled and uncoupled 5-HT1A receptors, (ii) antagonists, such as WAY 100,635, which yield monophasic isotherms in competition with both [3H]-agonists and [3H]-antagonists, are not sensitive to the G-protein coupling state of the receptor, but (iii) spiperone and methiothepin behaved as inverse agonists, their competition isotherms with [3H]-S 15535 being modulated in an opposite manner to those of agonists.
- tertatolol (chemical) down-regulates the activity of [this protein] by chemical inhibition.
  Evidence (PMID 9760039; Cricetulus griseus): Marked differences were observed between the actions of 'antagonists' (Table 2; Fig. 2D ). methiothepin and butaclamol, as well asspiperone, exhibited negative efficacy by concentration-dependently inhibiting S GTPgS binding below basal levels, indicating that they act as inverse agonists in this system.WAY 100,135, yUH 301 and the 5-HTreceptor1A and b-adrenergic receptor antagonist ,ytertatolol, acted as 'neutral' antagonists, exhibiting antagonist activity without any detectable agonist or inverse agonist effects.
- thioridazine (chemical) down-regulates the activity of [this protein] by chemical inhibition.
  Evidence (PMID 9760039; Cricetulus griseus): Marked differences were observed between the actions of 'antagonists' (Table 2; Fig. 2D ). methiothepin and butaclamol, as well asspiperone, exhibited negative efficacy by concentration-dependently inhibiting S GTPgS binding below basal levels, indicating that they act as inverse agonists in this system.WAY 100,135, yUH 301 and the 5-HTreceptor1A and b-adrenergic receptor antagonist ,ytertatolol, acted as 'neutral' antagonists, exhibiting antagonist activity without any detectable agonist or inverse agonist effects.
- zotepine (chemical) down-regulates the activity of [this protein] by chemical inhibition.
  Evidence (PMID 8935801; Rattus norvegicus): Risperidone and its active metabolite 9-OH-risperidone were compared to reference antipsychotic drugs (haloperidol, pipamperone, fluspirilene, clozapine, zotepine) and compounds under development (olanzapine, seroquel, sertindole, ORG-5222, ziprasidone) for in vitro binding to neurotransmitter receptors in brain tissue and on membranes of recombinant cells expressing cloned human receptors and for in vivo occupancy of neurotransmitter receptors in rat and guinea-pig brain following acute treatment (2 h., s.c.). The binding affinities of the compounds for various neurotransmitter receptors were measured using membrane preparations of animal brain regions and of recombinant cells expressing cloned, mostly human receptors. Receptors, tissues and cells are indicated in Table I; results are shown in Table 4A-B.
- CDK5 (Cyclin-dependent kinase 5) destabilizes [this protein] by phosphorylation at Thr314 (LPSEAGPtPCAPASF).
  Evidence (PMID 30712943; Chlorocebus aethiops, COS cell): Cyclin-dependent kinase 5 promotes proteasomal degradation of the 5-HT 1A receptor via phosphorylation 5-HT1AR was phosphorylated by the Cdk5-p35 complex at Thr314 in the third cytoplasmic loop.
- CC2D1A (Coiled-coil and C2 domain-containing protein 1A) represses the expression of [this protein] by transcriptional regulation.
  Evidence (PMID 20171170; Homo sapiens, neuron; nucleus): Akt kinase-interacting protein 1 (Aki1)/Freud-1/CC2D1A is localized in the cytosol, nucleus, and centrosome. Aki1 plays distinct roles depending on its localization. In the cytosol, it acts as a scaffold protein in the phosphoinositide 3-kinase (PI3K)/3-phosphoinositide-dependent protein kinase 1 (PDK1)/Akt pathway. In the nucleus, it is a transcriptional repressor of the serotonin-1A (5-HT1A) receptor.
- CC2D1B (Coiled-coil and C2 domain-containing protein 1B) represses the expression of [this protein] by transcriptional regulation.
  Evidence (PMID 19423080; Homo sapiens, HEK-293 cell, neuron; nucleus): Human Freud-2/CC2D1B: a novel repressor of postsynaptic serotonin-1A receptor expression Human Freud-2 showed strong repressor activity at the human 5-HT1A or heterologous promoter in human HEK-293 5-HT1A-negative cells and neuronal SK-N-SH cells, a model of postsynaptic 5-HT1A receptor-positive cells.
- DEAF1 (Deformed epidermal autoregulatory factor 1 homolog) represses the expression of [this protein] by transcriptional regulation.
  Evidence (PMID 14507979; Homo sapiens): Our data indicate that NUDR is a repressor of the 5-HT1A receptor in raphe cells the function of which is abrogated by a promoter polymorphism.
  Evidence (PMID 29636529; Mus musculus, brain): The human 5-HT1A gene ([this protein]) rs6295 risk allele prevents Deaf1 binding to [this protein], resulting in increased 5-HT1A autoreceptor transcription

Regulated entity: HTR1A
Identifier: P08908
Protein name: 5-hydroxytryptamine receptor 1A